Pathway figure: Dmp1 links the Rb and p53 pathways
Paper: Dmp1 and tumor suppression. K Inoue, et al. Oncogene. ;26(30):4329-4335. PMC2077852, Figure 3
Candidate Homo sapiens genes, from OCR of the figure and alias matching: CDK4, CCND1, MYC, BMI1, TBX2, TBX3, DMP1, JUNB, MDM2

Caption: Dmp1 links the Rb and p53 pathways. The novel ‘Jun-Dmp1’ pathway links oncogenic Ras-Raf signaling and the Arf-p53 pathway. This pathway is independent of the classical cyclin D1/Cdk4-Rb-E2F signaling. E2Fs directly bind to the Dmp1 promoter and causes repression; thus they have differential effects on the Dmp1 and on the Arf promoter. Overexpression of D-cyclins inhibits the activity of Dmp1 in a Cdk-independent fashion; however, on the Arf promoter, Dmp1 and cyclin D1 act synergistically, and this activity is dependent on Cdks. Dmp1 might have other targets than Arf, especially in T lymphocytes.
